Organism: Homo sapiens

Regulation collected from pathway and interaction resources:
- Binding partners, no direction known: EIF2AK2 [HINT, InnateDB, IntAct; PMID 21903422, 32707033]; MAGEB4 [HPRD, SPIKE; PMID 16189514]; SAT1 [HPRD, SPIKE; PMID 16189514]

Intercellular roles and location: intracellular, transmembrane

Target: FTSJ3
Identifier: Q8IY81
Protein name: pre-rRNA 2'-O-ribose RNA methyltransferase FTSJ3